Reaction: Acetyl-CoA + D-Malate <-> Acetate + D-Malyl-CoA (SABIO-RK)
MetaNetX Reaction: MNXR172264

Acetobacter aceti: succinyl-CoA:acetate CoA-transferase (EC 2.8.3.18).
  D-Malate + Acetyl-CoA => Acetate + D-Malyl-CoA; rate law Michaelis-Menten; recombinant; pH 8, 25 °C; concentration(Acetyl-CoA) 0.001 M, kcat 12 s^-1, kcat/Km(D-Malate) 220 M^-1 s^-1, Km(D-Malate) 0.055 M